KRT74: pathway-derived functional interactions
Reactome functional interaction network. Organism: Homo sapiens.

- KRT74 is functionally linked, without direction, to [same complex, shared input] KRT10, KRT12, KRT13, KRT14, KRT15, KRT16, KRT17, KRT18, KRT19, KRT20, KRT23, KRT24, KRT25, KRT26, KRT27, KRT28, KRT31, KRT32, KRT33A, KRT33B, KRT34, KRT35, KRT36, KRT37, KRT38, KRT39, KRT40, KRT9.